Protein PML (gene PML, UniProt P29590, HMDBP14480); also called E3 SUMO-protein ligase PML, Promyelocytic leukemia protein, RING finger protein 71, RING-type E3 SUMO transferase PML, Tripartite motif-containing protein 19, TRIM19

Organism: Homo sapiens
EC: 2.3.2.-
Specific function: Functions via its association with PML-nuclear bodies (PML-NBs) in a wide range of important cellular processes, including tumor suppression, transcriptional regulation, apoptosis, senescence, DNA damage response, and viral defense mechanisms. Acts as the scaffold of PML-NBs allowing other proteins to shuttle in and out, a process which is regulated by SUMO-mediated modifications and interactions. Isoform PML-4 has a multifaceted role in the regulation of apoptosis and growth suppression: activates RB1 and inhibits AKT1 via interactions with PP1 and PP2A phosphatases respectively, negatively affects the PI3K pathway by inhibiting MTOR and activating PTEN, and positively regulates p53/TP53 by acting at different levels (by promoting its acetylation and phosphorylation and by inhibiting its MDM2-dependent degradation). Isoform PML-4 also: acts as a transcriptional repressor of TBX2 during cellular senescence and the repression is dependent on a functional RBL2/E2F4 repressor complex, regulates double-strand break repair in gamma-irradiation-induced DNA damage responses via its interaction with WRN, acts as a negative regulator of telomerase by interacting with TERT, and regulates PER2 nuclear localization and circadian function. Isoform PML-6 inhibits specifically the activity of the tetrameric form of PKM. The nuclear isoforms (isoform PML-1, isoform PML-2, isoform PML-3, isoform PML-4 and isoform PML-5) in concert with SATB1 are involved in local chromatin-loop remodeling and gene expression regulation at the MHC-I locus. Isoform PML-2 is required for efficient IFN-gamma induced MHC II gene transcription via regulation of CIITA. Cytoplasmic PML is involved in the regulation of the TGF-beta signaling pathway. PML also regulates transcription activity of ELF4 and can act as an important mediator for TNF-alpha- and IFN-alpha-mediated inhibition of endothelial cell network formation and migration.Exhibits antiviral activity against both DNA and RNA viruses. The antiviral activity can involve one or several isoform(s) and can be enhanced by the permanent PML-NB-associated protein DAXX or by the recruitment of p53/TP53 within these structures. Isoform PML-4 restricts varicella zoster virus (VZV) via sequestration of virion capsids in PML-NBs thereby preventing their nuclear egress and inhibiting formation of infectious virus particles. The sumoylated isoform PML-4 restricts rabies virus by inhibiting viral mRNA and protein synthesis. The cytoplasmic isoform PML-14 can restrict herpes simplex virus-1 (HHV-1) replication by sequestering the viral E3 ubiquitin-protein ligase ICP0 in the cytoplasm. Isoform PML-6 shows restriction activity towards human cytomegalovirus (HHV-5) and influenza A virus strains PR8(H1N1) and ST364(H3N2). Sumoylated isoform PML-4 and isoform PML-12 show antiviral activity against encephalomyocarditis virus (EMCV) by promoting nuclear sequestration of viral polymerase (P3D-POL) within PML NBs. Isoform PML-3 exhibits antiviral activity against poliovirus by inducing apoptosis in infected cells through the recruitment and the activation of p53/TP53 in the PML-NBs. Isoform PML-3 represses human foamy virus (HFV) transcription by complexing the HFV transactivator, bel1/tas, preventing its binding to viral DNA. PML may positively regulate infectious hepatitis C viral (HCV) production and isoform PML-2 may enhance adenovirus transcription. Functions as an E3 SUMO-protein ligase that sumoylates (HHV-5) immediate early protein IE1, thereby participating in the antiviral response (PubMed:20972456, PubMed:28250117). Isoforms PML-3 and PML-6 display the highest levels of sumoylation activity (PubMed:20972456, PubMed:28250117).
Domains: zf-B_box (PF00643), DUF3583 (PF12126)

Pathways
Acute myeloid leukemia (map05221); Endocytosis (map04144); Herpes simplex virus 1 infection (map05168); Influenza A (map05164); protein sumoylation; Transcriptional misregulation in cancer (map05202); Ubiquitin mediated proteolysis (map04120)

Associated metabolites
TGF-beta

Gene Ontology
Biological process: defense response to virus; innate immune response; positive regulation of defense response to virus by host; regulation of transcription, DNA-dependent; activation of cysteine-type endopeptidase activity involved in apoptotic process; response to hypoxia; negative regulation of cell proliferation; response to cytokine stimulus; retinoic acid receptor signaling pathway; apoptotic process; negative regulation of transcription, DNA-dependent; positive regulation of transcription, DNA-dependent; negative regulation of angiogenesis; negative regulation of cell growth; intrinsic apoptotic signaling pathway in response to endoplasmic reticulum stress; positive regulation of apoptotic process involved in mammary gland involution; cell cycle arrest; circadian regulation of gene expression; response to gamma radiation; granulocyte differentiation; positive regulation of fibroblast proliferation; response to UV; transforming growth factor beta receptor signaling pathway; intrinsic apoptotic signaling pathway in response to DNA damage by p53 class mediator; cell fate commitment; regulation of protein phosphorylation; protein stabilization; intrinsic apoptotic signaling pathway in response to oxidative stress; negative regulation of interleukin-1 beta production; intrinsic apoptotic signaling pathway in response to DNA damage; positive regulation of histone deacetylation; cellular senescence; negative regulation of telomerase activity; regulation of cell adhesion; proteasomal ubiquitin-dependent protein catabolic process; protein import into nucleus; interferon-gamma-mediated signaling pathway; negative regulation of mitotic cell cycle; fibroblast migration; cellular response to interleukin-4; protein targeting; protein-containing complex assembly; regulation of circadian rhythm; cellular response to leukemia inhibitory factor; regulation of signal transduction by p53 class mediator; entrainment of circadian clock by photoperiod; positive regulation of extrinsic apoptotic signaling pathway; DNA damage response, signal transduction by p53 class mediator resulting in cell cycle arrest; common-partner SMAD protein phosphorylation; extrinsic apoptotic signaling pathway; branching involved in mammary gland duct morphogenesis; endoplasmic reticulum calcium ion homeostasis; maintenance of protein location in nucleus; negative regulation of telomere maintenance via telomerase; negative regulation of translation in response to oxidative stress; negative regulation of ubiquitin-dependent protein catabolic process; negative regulation of viral release from host cell; PML body organization; positive regulation of protein localization to chromosome, telomeric region; positive regulation of telomere maintenance; regulation of calcium ion transport into cytosol; regulation of double-strand break repair; viral life cycle
Cellular component: cytosol; cytoplasm; nucleus; nucleolus; nucleoplasm; nuclear membrane; nuclear matrix; PML body; chromatin; early endosome membrane; heterochromatin; chromosome, telomeric region; extrinsic component of endoplasmic reticulum membrane
Molecular function: zinc ion binding; protein homodimerization activity; identical protein binding; protein heterodimerization activity; transcription coactivator activity; DNA binding; cobalt ion binding; ubiquitin-protein ligase activity; ubiquitin protein ligase binding; SMAD binding; SUMO binding; sumo-dependent protein binding

References
PMID 15489334, PMID 18669648, PMID 19690332, PMID 17081983, PMID 16572171, PMID 18298799, PMID 18716620, PMID 12691149, PMID 12006491, PMID 10669754, PMID 20068231, PMID 11331580, PMID 15467728, PMID 14645235, PMID 23186163, PMID 21269460, PMID 24275569, PMID 28112733, PMID 21406692, PMID 25218447, PMID 25772364, PMID 25755297, PMID 21840486, PMID 1652369, PMID 1720570, PMID 1311253, PMID 1652368, PMID 1312695, PMID 9756909, PMID 9570750, PMID 9420283, PMID 10233977, PMID 10610177, PMID 10779416, PMID 10684855, PMID 11025664, PMID 11432836, PMID 11704850, PMID 12419228, PMID 12402044, PMID 12439746, PMID 12810724, PMID 15163746, PMID 14976184, PMID 15136035, PMID 15195100, PMID 15809060, PMID 16778193, PMID 17030982, PMID 16912307, PMID 17081985, PMID 18621739, PMID 17942542, PMID 17173041, PMID 18509536, PMID 19703418, PMID 19567472, PMID 19015637, PMID 20501696, PMID 20702643, PMID 20639899, PMID 20625391, PMID 20378816, PMID 21639834, PMID 21475307, PMID 22033920, PMID 21172801, PMID 21198351, PMID 21994459, PMID 21161613, PMID 20972456, PMID 21304940, PMID 22406621, PMID 22117195, PMID 22237204, PMID 22002537, PMID 22274616, PMID 23316480, PMID 22155184, PMID 22589541, PMID 22773875, PMID 22935031, PMID 23007646, PMID 22886304, PMID 22875967, PMID 22869143, PMID 22945642, PMID 23028697, PMID 23219818, PMID 23135708, PMID 23431171, PMID 25772236, PMID 27211601, PMID 28842558, PMID 28250117, PMID 7729428